Cleavage and polyadenylation specificity factor subunit 4 (gene CPSF4, UniProt O19137, BMDBP02358)

Organism: Bos taurus
Type: enzyme
General function: Involved in RNA binding
Specific function: Component of the cleavage and polyadenylation specificity factor (CPSF) complex that play a key role in pre-mRNA 3'-end formation, recognizing the AAUAAA signal sequence and interacting with poly(A) polymerase and other factors to bring about cleavage and poly(A) addition. CPSF4 binds RNA polymers with a preference for poly(U).

Associated metabolites
Zinc